GMP biosynthesis in Idiomarina loihiensis (strain ATCC BAA-735 / DSM 15497 / L2-TR)

Class: Purine metabolism

Sub-pathway: GMP from XMP (L-Gln route)
Step 1 of 1: GMP synthase [glutamine-hydrolyzing], gene guaA (IL0579), UniProt Q5QWW5, EC 6.3.5.2
  XMP + L-glutamine + ATP + H2O = GMP + L-glutamate + AMP + diphosphate + 2 H(+) [RHEA:11680]
  Evidence for the pathway: by sequence model
